MNXR102530: Phosphatidylglycerol palmitate-delta3t-desaturase (18:1(9Z)/16:1(3E))

Reaction: Phosphatidylglycerol (1-(9Z)-octadecenoyl,2-hexadecanoyl, 18:1(9Z)/16:0) (MNXM146218) + an oxidized ferredoxin [iron-sulfur] cluster (MNXM178) + O2 (MNXM735438) + 4 NADPH (MNXM738702) = Phosphatidylglycerol (1-(9Z)-octadecenoyl,2-(3E)-hexadecenoyl, 18:1(9Z)/16:1(3E)) (MNXM147277) + a reduced ferredoxin [iron-sulfur] cluster (MNXM169) + 4 NADP(+) (MNXM5) + 2 H2O (WATER)
Not balanced or not checked.

The same reaction in each source database:
- BiGG PGD3TDS1819Z1613E (Phosphatidylglycerol palmitate-delta3t-desaturase (18:1(9Z)/16:1(3E))): Reduced ferredoxin + 2 H2O H2O + 4 Nicotinamide adenine dinucleotide phosphate + Phosphatidylglycerol (1-(9Z)-octadecenoyl,2-(3E)-hexadecenoyl, 18:1(9Z)/16:1(3E)) = Oxidized ferredoxin + 4 Nicotinamide adenine dinucleotide phosphate - reduced + O2 O2 + Phosphatidylglycerol (1-(9Z)-octadecenoyl,2-hexadecanoyl, 18:1(9Z)/16:0)
- ModelSEED rxn35170 (phosphatidylglycerol palmitate-delta3t-desaturase (18:1(9Z)/16:1(3E)); R_PGD3TDS1819Z1613E): 4 NADPH + O2 + Oxidizedferredoxin + Phosphatidylglycerol (1-(9Z)-octadecenoyl,2-hexadecanoyl, 18:1(9Z)/16:0) = 2 H2O + 4 NADP + Reducedferredoxin + Phosphatidylglycerol (1-(9Z)-octadecenoyl,2-(3E)-hexadecenoyl, 18:1(9Z)/16:1(3E))
